thymine dioxygenase
Rhea reaction RHEA:87019

Enzyme classification: EC 1.14.11.6, thymine dioxygenase
Equation: thymine + 3 2-oxoglutarate + 3 O2 = uracil 5-carboxylate + 3 succinate + 3 CO2 + H2O + H(+)
Left side:
- thymine: CHEBI:17821; formula C5H6N2O2, charge 0; SMILES Cc1c[nH]c(=O)[nH]c1=O
- 3 x 2-oxoglutarate [2-oxoglutarate(2−)]: CHEBI:16810; formula C5H4O5, charge -2; SMILES O=C([O-])CCC(=O)C(=O)[O-]
- 3 x O2 [dioxygen]: CHEBI:15379; formula O2, charge 0; SMILES O=O
Right side:
- uracil 5-carboxylate [uracil-5-carboxylate]: CHEBI:58159; formula C5H3N2O4, charge -1; SMILES O=C([O-])c1c[nH]c(=O)[nH]c1=O
- H2O [water]: CHEBI:15377; formula H2O, charge 0; SMILES O
- H(+) [hydron]: CHEBI:15378; formula H, charge 1; SMILES [H+]
- 3 x succinate [succinate(2−)]: CHEBI:30031; formula C4H4O4, charge -2; SMILES O=C([O-])CCC(=O)[O-]
- 3 x CO2 [carbon dioxide]: CHEBI:16526; formula CO2, charge 0; SMILES O=C=O
Reaction SMILES (left to right): CC1=CNC(=O)NC1=O.O=C([O-])CCC(=O)C(=O)[O-].O=C([O-])CCC(=O)C(=O)[O-].O=C([O-])CCC(=O)C(=O)[O-].O=O.O=O.O=O>>O=C1NC=C(C(=O)[O-])C(=O)N1.O=C([O-])CCC(=O)[O-].O=C([O-])CCC(=O)[O-].O=C([O-])CCC(=O)[O-].O=C=O.O=C=O.O=C=O.[H]O[H].[H+]
Status: approved, chemically balanced.
Comment: Multistep reaction: RHEA:10316 + RHEA:86943 + RHEA:86947

Enzymes curated in Swiss-Prot (2 proteins, 2 organisms):
- Neurospora crassa (strain ATCC 24698 / 74-OR23-1A / CBS 708.71 / DSM 1257 / FGSC 987): NCU06416, Thymine-7-hydroxylase (Q7RYZ9; physiological direction left-to-right; experimental; PMID:126696, PMID:139930, PMID:26429971, PMID:4274083)
- Rhodotorula glutinis (Yeast): Thymine-7-hydroxylase (Q66Q78; physiological direction left-to-right; experimental; PMID:19341313, PMID:6684117, PMID:8268181)

Literature: PMID:15794921, PMID:11946494, PMID:4274083, PMID:6684117, PMID:8268181
